Organism: Homo sapiens
Source: UniProt family, family

Members (3):
DBH, MOXD1, MOXD2P

Category: Copper type II ascorbate-dependent monooxygenase